MNXR134777: 2-(S-Glutathionyl)acetyl chloride:glutathione R-transferase

Reaction: 2-(S-Glutathionyl)acetyl chloride + glutathione = 2-(S-Glutathionyl)acetyl glutathione
Not balanced or not checked.
Compounds:
- 2-(S-Glutathionyl)acetyl chloride (MNXM1103437; chebi:34253), C12H18ClN3O7S, charge 0, SMILES N[C@@H](CCC(=O)N[C@@H](CSCC(=O)Cl)C(=O)NCC(=O)O)C(=O)O
- glutathione (MNXM490899; chebi:57925), C10H16N3O6S, charge -1, SMILES [NH3+][C@@H](CCC(=O)N[C@@H](CS)C(=O)NCC(=O)[O-])C(=O)[O-]
- 2-(S-Glutathionyl)acetyl glutathione (MNXM1103686; chebi:34254), C22H34N6O13S2, charge 0, SMILES N[C@@H](CCC(=O)N[C@@H](CSCC(=O)SC[C@H](NC(=O)CC[C@H](N)C(=O)O)C(=O)NCC(=O)O)C(=O)NCC(=O)O)C(=O)O
EC numbers: 2.5.1.18 (glutathione transferase)

The same reaction in each source database:
- ModelSEED rxn04897 (2-(S-Glutathionyl)acetyl chloride:glutathione R-transferase): GSH + 2-(S-Glutathionyl)acetyl chloride = 2-(S-Glutathionyl)acetyl glutathione
